Organism: Homo sapiens
Source: kinase.com, group

Members (12):
1. CSNK1A1, CSNK1A1L, CSNK1D, CSNK1E, CSNK1G1, CSNK1G2, CSNK1G3, TTBK1, TTBK2, VRK1, VRK2, VRK3

Category: CK1